Fe+3/Exchange in Faecalibacterium prausnitzii
Subsystem of OptFlux repository model iFap484, a genome-scale metabolic model of Faecalibacterium prausnitzii. It holds 1 reaction.

Boundary reactions, boundary, both ways: Fe3+_Fe.